Curated chemical-gene interactions, Comparative Toxicogenomics Database
Organism: Homo sapiens

The compound results in decreased expression of mRNA:
- CHAC1, CYP24A1, DHRS3, GPER1, HS3ST1, ID1, ID2, ID3, KRT7, KRT80, KRT81, LFNG, RHOBTB3, S100P, SAMD11, SMAD6, SMAD7, TFRC, UCA1 (PMID 28483490)

The compound results in increased expression of protein:
- APAF1, ATG5, BAX, BCL2, BECN1, CASP1, CXCL8, CYCS, IL18, IL1B, IL6, LAMP2, NLRP3, TNF, TP53 (PMID 28483490)

The compound results in increased expression of protein modified form:
- MAPK1, MAPK3, TP53 (PMID 28483490)

The compound results in increased expression of mRNA:
- ANKRD37, CCNG2 (PMID 28483490)

The compound results in increased cleavage of protein:
- CASP3 (PMID 28483490)

The compound results in decreased expression of protein:
- MTOR (PMID 28483490)

Interactions in context:
- L 709049 promotes the reaction [the compound results in increased expression of APAF1 protein] (PMID 28483490)
- 3-methyladenine inhibits the reaction [the compound results in increased expression of MAPK1 protein modified form] (PMID 28483490)
- bafilomycin A1 inhibits the reaction [the compound results in increased expression of MAPK1 protein modified form] (PMID 28483490)
- benzyloxycarbonyl-valyl-alanyl-aspartyl-fluoromethane inhibits the reaction [the compound results in increased expression of MAPK1 protein modified form] (PMID 28483490)
- L 709049 inhibits the reaction [the compound results in increased expression of MAPK1 protein modified form] (PMID 28483490)
- pifithrin inhibits the reaction [the compound results in increased expression of MAPK1 protein modified form] (PMID 28483490)
- 3-methyladenine inhibits the reaction [the compound results in increased expression of MAPK3 protein modified form] (PMID 28483490)
- bafilomycin A1 inhibits the reaction [the compound results in increased expression of MAPK3 protein modified form] (PMID 28483490)
- benzyloxycarbonyl-valyl-alanyl-aspartyl-fluoromethane inhibits the reaction [the compound results in increased expression of MAPK3 protein modified form] (PMID 28483490)
- L 709049 inhibits the reaction [the compound results in increased expression of MAPK3 protein modified form] (PMID 28483490)
- pifithrin inhibits the reaction [the compound results in increased expression of MAPK3 protein modified form] (PMID 28483490)

Effects on cell and tissue processes:
- the compound results in increased activation of protein kinase B activity, in Cornea, Epithelial Cells, Cell Line (PMID 28483490)
- L 709049 promotes the reaction [the compound results in increased activation of protein kinase B activity], in Cornea, Epithelial Cells, Cell Line (PMID 28483490)
- the compound results in increased positive regulation of autophagosome assembly, in Cornea, Epithelial Cells, Cell Line (PMID 28483490)
- the compound results in decreased positive regulation of cell population proliferation, in Cornea, Epithelial Cells, Cell Line (PMID 28483490)
- the compound results in increased positive regulation of reactive oxygen species biosynthetic process, in Cornea, Epithelial Cells, Cell Line (PMID 28483490)
- [the compound results in increased positive regulation of reactive oxygen species biosynthetic process] which results in increased abundance of Nitric Oxide, in Cornea, Epithelial Cells, Cell Line (PMID 28483490)
- [the compound results in increased positive regulation of reactive oxygen species biosynthetic process] which results in increased abundance of Reactive Oxygen Species, in Cornea, Epithelial Cells, Cell Line (PMID 28483490)
- 3-methyladenine promotes the reaction [the compound results in increased protein lipidation involved in autophagosome assembly], in Cornea, Epithelial Cells, Cell Line (PMID 28483490)
- the compound results in increased protein lipidation involved in autophagosome assembly, in Cornea, Epithelial Cells, Cell Line (PMID 28483490)
- L 709049 promotes the reaction [the compound results in increased protein lipidation involved in autophagosome assembly], in Cornea, Epithelial Cells, Cell Line (PMID 28483490)
- the compound results in increased regulation of cell cycle, in Cornea, Epithelial Cells, Cell Line (PMID 28483490)

Compound: Iron Compounds (MeSH D058085)
